CFI: innate immunity interactions
Curated in InnateDB. Organism: Homo sapiens.

- Cleavage reaction involving C3 and CFI (cleavage; CFI as enzyme, C3 as enzyme target). protease assay, PMID 16023208
- Complex of 3 interactors (protein cleavage; CFI as enzyme, C3 as enzyme target, CD46 as cofactor). protease assay, PMID 2141838
- Complex of 3 interactors (protein cleavage; CFI as enzyme, C3 as enzyme target, CR1 as cofactor). protease assay, PMID 2141838
- Complex of 3 interactors (protein cleavage; CFI as enzyme, CD46 as cofactor, C4B as enzyme target). protease assay, PMID 1386357
- Complex of 3 interactors (protein cleavage; CFI as enzyme, CR1 as cofactor, C4B as enzyme target). protease assay, PMID 1386357